Pathway figure: Expression of TRIM14 is upregulated in response to inflammatory stimuli, subsequently enhancing the expression of pro-inflammatory factors
Paper: Emerging discoveries on the role of TRIM14: from diseases to immune regulation. Xinhao Li, et al. Cell Death Discov. 2024;10(NA). PMC11668870, F4
Automatic matches of the figure's words to Homo sapiens gene names (unchecked): USP14, TRIM14, TNF, RNF125, BRCC3, TLR4, KDM4D, CTNNB1, RELB, OPTN

Caption: TRIM14 facilitates the progression of inflammation via NF-κB and Wnt/β-catenin signaling pathways, modulates autophagy processes through interactions with USP14, regulates the activation of atypical NF-κB signaling pathways, and functions as an epigenetic regulator that influences gene transcription and autoimmune inflammation
